Drug group: Carboxamide antiepileptic
KEGG drug group DG02034
Also called: Carboxamide anticonvulsant

Class:
  Neuropsychiatric agent
  DG03199  Antiepileptic agent

Members:
  D00252  Carbamazepine (JP19/USP/INN)  <JP/US>
  D00533  Oxcarbazepine (JAN/USP/INN)  <US>
  D05775  Rufinamide (JAN/USP/INN)  <JP/US>
  Eslicarbazepine
  D09215  Eslicarbazepine (USAN/INN)
  D09612  Eslicarbazepine acetate (USAN)  <US>
